3β-hydroxysesquiterpene lactone biosynthesis (MetaCyc pathway)

3 reactions in ModelSEED biochemistry, ordered through shared intermediates.

1. O2 + Costunolide + Reduced flavin <=> H2O + H+ + Flavin + 3beta-hydroxycostunolide
  costunolide 3-hydroxylase, rxn42201
2. O2 + Costunolide + Reduced flavin <=> H2O + H+ + Flavin + parthenolide
  unnamed reaction, rxn43322
3. O2 + Reduced flavin + parthenolide <=> H2O + H+ + Flavin + 3beta-hydroxyparthenolide
  parthenolide 3-hydroxylase, rxn44613

Classes: Sesquiterpene Lactone Biosynthesis; Sesquiterpenoid Biosynthesis; Terpenoid Biosynthesis; Secondary Metabolite Biosynthesis